A KEGG ortholog group

## Pathways
  Two-component system (map02020)

## Functional classification
  KEGG Orthology (KO) > Brite Hierarchies > Protein families: signaling and cellular processes > Two-component system
  Two-component system > NtrC family > HydH-HydG (metal tolerance)

Name of this ortholog: two-component system, NtrC family, response regulator HydG
KEGG ortholog K07713
Symbol: zraR, hydG

## Genes in model organisms
  Escherichia coli K-12 MG1655: zraR
  Pseudomonas aeruginosa PAO1: cbrB

## Cross-references
  COG: COG2204
  GO: 0000156

## References
  Leonhartsberger S et al. The hydH/G Genes from Escherichia coli code for a zinc and lead responsive two-component regulatory system. J Mol Biol 307:93-105 (2001) doi:10.1006/jmbi.2000.4451
